dihydromonacolin L-[lovastatin nonaketide synthase] thioesterase
KEGG ortholog K20985
Symbol: LOVG
EC: 3.1.2.31

[Reactions catalysed]
Dihydromonacolin L-[acyl-carrier protein] + H2O <=> Acyl-carrier protein + Dihydromonacolin L acid (R11187)

[Pathways]
Biosynthesis of various other secondary metabolites (map00997)
Metabolic pathways (map01100)
Biosynthesis of secondary metabolites (map01110)

[Modules]
Lovastatin biosynthesis, malonyl-CoA => lovastatin acid (M00893)

[Functional classification]
Enzymes > 3. Hydrolases > 3.1  Acting on ester bonds > 3.1.2  Thioester hydrolases > 3.1.2.31  dihydromonacolin L-[lovastatin nonaketide synthase] thioesterase

[References]
Xu W et al. LovG: the thioesterase required for dihydromonacolin L release and lovastatin nonaketide synthase turnover in lovastatin biosynthesis. Angew Chem Int Ed Engl 52:6472-5 (2013) doi:10.1002/anie.201302406
